A drug

## Properties
  Formula: C9H13ClN6O2. HCl
  Exact mass: 308.0555
  Mol weight: 309.15

## Efficacy
  Antineoplastic, Alkylating agent

## Targets
  DNA

## Class
  Antineoplastic
  DG01677  Alkylating agent
  DG01724  Nitrosourea

Name of this drug: Nimustine hydrochloride (JAN)
KEGG drug D01059
Also called: Nidran (TN)

## Classification
  Anatomical Therapeutic Chemical (ATC) classification > L ANTINEOPLASTIC AND IMMUNOMODULATING AGENTS > L01 ANTINEOPLASTIC AGENTS > L01A ALKYLATING AGENTS > L01AD Nitrosoureas > L01AD06 Nimustine
  Therapeutic category of drugs in Japan > 4  Agents affecting cellular function > 42  Antineoplastics > 421  Alkylating agents > 4219  Others
  Drug groups > Antineoplastic > DG01677  Alkylating agent > DG01724  Nitrosourea > DG00679  Nimustine

## Comment
  Same as: C11276
  Therapeutic category: 4219
  ATC code: L01AD06
  Chemical structure group: DG00679
  Product (DG00679): D01059<JP>

## Cross-references
  CAS: 55661-38-6
  PubChem: 7848122
  LigandBox: D01059
  NIKKAJI: J239.129E
